Deleted entry
EC 3.4.21.52
Class: Hydrolases > Acting on peptide bonds (peptidases) > Serine endopeptidases

[Comment]
* Deleted entry: Cathepsin R

[History]
* EC 3.4.21.52 created 1981 as EC 3.4.99.33, transferred 1984 to EC 3.4.21.52, deleted 1992
